Relations of Homo sapiens DDX52 in PhosphoSitePlus, through Pathway Commons

DDX52 has its phosphorylation controlled by AURKB [PMID 20686112, 20815410, 20860994, 21406692, 21857030, 21983960 and 5 more].